Curated chemical-gene interactions, Comparative Toxicogenomics Database
Organism: Mus musculus

The compound analog results in decreased expression of mRNA:
- Akt1, Pik3r1, Vegfa (PMID 25148938)

The compound analog results in decreased phosphorylation of protein:
- Akt1, Gsk3b, Mtor (PMID 25148938)

The compound analog results in decreased expression of protein:
- Mmp9, Vegfa (PMID 25148938)

The compound analog results in increased expression of mRNA:
- Gsk3b (PMID 25148938)

Interactions in context:
- the compound analog results in decreased expression of and affects the localization of CTNNB1 protein (PMID 25148938)

Effects on cell and tissue processes:
- the compound analog results in decreased cell migration, in Skin, Cell Line, Tumor (PMID 25148938)

Compound: 6,6'-bis(2,3-dimethoxybenzoyl)-alpha,alpha-trehalose (MeSH C558286)
